ZNRD2 (Homo sapiens): relations recorded in Comparative Toxicogenomics Database
Pathway Commons computed the links between genes from records about chemicals. Many just mean that two genes share a chemical or a treatment in the cited papers.

ZNRD2 has its state changed by OGA.
ZNRD2 is affected by N(alpha)-methyl-L-tryptophan [PMID 31054353]; all-trans-retinoic acid [PMID 23724009]; atrazine [PMID 22378314]; butanal [PMID 26079696]; copper(II) chloride [PMID 17211630]; cyclosporin A [PMID 20106945, 25562108, 27989131]; cylindrospermopsin [PMID 24921660]; enzyme inhibitor [PMID 23301498]; ethyl methanesulfonate [PMID 23649840]; ivermectin [PMID 32959892]; menadione [PMID 20044591]; silicon dioxide [PMID 25895662]; valproic acid [PMID 23179753, 25979313, 28001369, 29154799].